Data on one enzyme class from the literature (BRENDA) (part 3 of 3)
Reaction: acetyl-CoA + a [Co(I) corrinoid Fe-S protein] = CO + CoA + a [methyl-Co(III) corrinoid Fe-S protein]

Organism in unnamed organism: phylogenomic study of monoxide dehydrogenase/acetyl-CoA synthase (CODH/ACS) in over 6400 archaeal and bacterial genomes [Adam 2018]

Enzyme: EC 2.3.1.169: CO-methylating acetyl-CoA synthase.

References:
[Adam 2018] Adam, P.S.; Borrel, G.; Gribaldo, S. Evolutionary history of carbon monoxide dehydrogenase/acetyl-CoA synthase, one of the oldest enzymatic complexes (2018), Proc. Natl. Acad. Sci. USA, 115, E1166-E1173 .